# Lrp11
Organism: Mus musculus
Protein name: Low-density lipoprotein receptor-related protein 11

Ligands in cell-cell communication lists:
- Ltf (Lactotransferrin): listed by Baccin 2020, Cain 2020, ConnectomeDB2025, LIANA mouse consensus, NicheNet v1, OmniPath ligrecextra, Skelly 2018; inferred from the human pair; stimulation; secreted ligand; curators' verdict: not expressed; PMID 1464627, 14596620